Regulation of NPAS4 gene expression

Organism: Homo sapiens
Source: Reactome R-HSA-9768759

NPAS4 is predominantly expressed in neuronal cells. In neurons, expression of NPAS4 is regulated by Ca2+, which ties NPAS4 level to neuronal activity (Lin et al. 2008; Zhang et al. 2009; Kim et al. 2010; Mellström et al. 2014; Lobos et al. 2021).
NPAS4 expression is regulated by signaling pathways activated downstream of the N-methyl-D-aspartate (NMDA) receptor and L-type Ca2+ channel (Coba et al. 2008; Lin et al. 2008; Horvath et al. 2021).
In vivo, NPAS4 expression is activated by visual stimulation (Lin et al. 2008), contextual learning (Ramamoorthi et al. 2011), as well as pharmacologically induced generalized seizure (Flood et al. 2004). Chronic stress induces downregulation of NPAS4 gene expression in the hippocampus (Furukawa-Hibi et al. 2015), so does social isolation (Ibi et al. 2008). Adult female mice who were exposed to early maternal separation (early life stress) show upregulation of NPAS4 in the prefrontal cortex later in life (Ryabushkina et al. 2020). NPAS4 is thought to have a neuroprotective effect and is downregulated during neurodegeneration (Ooe et al. 2009; Zhang et al. 2009; Louis Sam Titus et al 2019). NPAS4 level is reduced in the hippocampus of aged, memory-impaired mice (Qiu et al. 2016). Studies in mice indicate that NPAS4 affects synaptic connections in excitatory and inhibitory neurons, neural circuit plasticity, and memory formation (reviewed by Sun and Lin 2016). NPAS4 may be involved in the functioning of the circadian system (Unfried et al. 2010; West et al. 2013; Xu et al. 2021).
Npas4 mRNA levels are downregulated upon infection with Zika virus through an unknown mechanism (Alpuche-Lazcano et al. 2021).
Besides neuronal cells, NPAS4 is also expressed in pancreatic beta cells, where its levels are regulated by intracellular calcium, as in the nervous system (Speckmann et al. 2016).
Evidence (PubMed): 20070488, 15380003, 31883511, 26563879, 19680447, 18815127, 23598442, 34048439, 26663079, 26222956, 34348149, 24366545, 34389673, 34416169, 32190129, 18182044, 18815592, 19001414, 22194569, 20393465, 26987258

Part of: Transcriptional Regulation by NPAS4
Sub-pathways:
- Regulation of NPAS4 gene transcription
- Regulation of NPAS4 mRNA translation

Participating genes (sub-pathways included) (14): AGO1, AGO2, AGO3, AGO4, KCNIP3, MIR224, MOV10, NPAS4, NR3C1, REST, SRF, TNRC6A, TNRC6B, TNRC6C